Organism: Homo sapiens

Regulation collected from pathway and interaction resources:
PRKACA (cAMP-dependent protein kinase catalytic subunit alpha) acts on [this gene product] [HPRD, PhosphoPoint, PhosphoSite, iPTMnet, phosphoELM; PMID 7615546, 14660664, 16472756]
MAPK1 (Mitogen-activated protein kinase 1) acts on [this gene product] [NetworKIN, PhosphoSite; PMID 17570479, 22147898]
Signalling regulators without a cited paper, each acts on [this gene product]: PRKX, PRKY [HPRD, PhosphoSite, phosphoELM]
Phosphorylation at Ser90 by MAPK1 [PhosphoSite]
Phosphorylation at Ser96 by MAPK1 [PhosphoSite]
Phosphorylation at Ser403 by PRKACA [HPRD, KEA, PhosphoSite, phosphoELM; PMID 7615546]; PRKX [HPRD, PhosphoSite, phosphoELM]; PRKY [HPRD, PhosphoSite, phosphoELM]
Binding partners, no direction known: DYNC1LI2 [HPRD, SPIKE; PMID 16169070]; PROCR [HPRD, SPIKE; PMID 16169070]; PTOV1 [HPRD, SPIKE; PMID 16169070]; SNRPD2 [HPRD, SPIKE; PMID 16169070]

Intercellular roles and location: intracellular, plasma membrane

Target: DMTN
Identifier: Q08495
Protein name: Dematin